EC 2.3.1.110: tyramine N-feruloyltransferase (BRENDA)
Synonyms: AAT1, AT1, feruloyl-CoA tyramine N-feruloyl-CoA transferase, HTH, hydroxycinnamoyl-CoA:tyramine N-(hydroxycinnamoyl)transferase, synthase, feruloyltyramine, THT, THT1-3, tyramine feruloyltransferase, tyramine N-feruloyl-CoA transferase, tyramine N-hydroxycinnamoyltransferase, tyramine-hydroxycinnamoyl transferase, tyraminehydroxycinnamoyl transferase
BRENDA pathways: suberin monomers biosynthesis
MetaCyc pathways: hydroxycinnamic acid serotonin amides biosynthesis; hydroxycinnamic acid tyramine amides biosynthesis; suberin monomers biosynthesis

Protein in Nicotiana tabacum: infected with tobacco mosaic virus [Negrel 1984, Fleurence 1989]; cv. Bottom special and Xanthi nc [Farmer 1999]; studied in [Negrel 2001]; cv. Xanthi [Negrel 1997]; constitutive expression of enzyme, endogenous enzyme activity is wound-induced. Elevated enzyme activity reduces cellular tyramine levels [Hagel 2005]
Reaction and mechanism in Nicotiana tabacum: feruloyl-CoA + tyramine = CoA + N-feruloyltyramine (mechanism) [Negrel 1997]
Natural substrates and products in Nicotiana tabacum: feruloyl-CoA + tyramine -> CoA + feruloyltyramine [Negrel 1984, Fleurence 1989, Farmer 1999, Negrel 1997]; enzyme exerts control over the flux of intermediates involved in hydroxycinnamic acid amide of tyramine under some conditions [Hagel 2005]
Substrates and products in Nicotiana tabacum: 4-coumaroyl-CoA + tyramine -> CoA + N-(4-coumaroyl)tyramine (product: i.e. 4-hydroxycinnamoyltyramine) [Negrel 1984, Fleurence 1989]; cinnamoyl-CoA + tyramine -> CoA + cinnamoyltyramine [Negrel 1984, Fleurence 1989, Negrel 1997]; feruloyl-4'-phosphopantetheine + tyramine -> 4'-phosphopantetheine + feruloyltyramine [Negrel 1984]; feruloyl-CoA + 3-methoxytyramine -> CoA + feruloyl-3-methoxytyramine [Negrel 1984, Negrel 1997]; feruloyl-CoA + dopamine -> CoA + feruloyldopamine [Negrel 1984, Fleurence 1989, Negrel 1997]; feruloyl-CoA + homotyramine -> CoA + feruloylhomotyramine [Negrel 1984]; feruloyl-CoA + N-methyltyramine -> CoA + N-feruloyl-N-methyltyramine [Negrel 1984]; feruloyl-CoA + noradrenaline -> CoA + feruloylnoradrenaline (synonym: norepinephrine) [Negrel 1984]; feruloyl-CoA + octopamine -> CoA + feruloyloctopamine [Negrel 1984, Negrel 1997]; feruloyl-CoA + synephrine -> CoA + feruloylsynephrine [Negrel 1984]; feruloyl-CoA + tyramine -> CoA + feruloyltyramine (product: mainly the trans-form is produced, only traces of the cis-form can be found) [Negrel 1984]; enzyme has a wide specificity for phenylethylamines and cinnamoyl-CoA thioesters but differs in the affinity for the substrate, thus indicating different isoenzymes [Negrel 1984, Fleurence 1989]; sinapoyl-CoA + tyramine -> CoA + sinapoyltyramine [Negrel 1984, Fleurence 1989, Negrel 1997]; caffeoyl-CoA + tyramine -> CoA + N-caffeoyltyramine [Farmer 1999, Negrel 1997]; 4-coumaroyl-CoA + tyramine -> CoA + N-(4-coumaroyl)tyramine [Negrel 2001, Negrel 1997]; feruloyl-CoA + (4-hydroxyphenyl)propylamine -> CoA + feruloyl-(4-hydroxyphenyl)propylamine [Negrel 1997]; feruloyl-CoA + beta-phenylethylamine -> CoA + feruloyl-beta-phenylethylamine [Negrel 1997]; feruloyl-CoA + noradrenaline -> CoA + feruloylnoradrenaline [Negrel 1997]; feruloyl-CoA + tyramine -> CoA + feruloyltyramine (low specificity for cinnamoyl-CoA derivates and hydroxyphenethylamines) [Negrel 1997]; isoferuloyl-CoA + tyramine -> CoA + isoferuloyltyramine [Negrel 1997]
Metals and ions in Nicotiana tabacum: MgCl2 has no influence [Negrel 1984]
Activators (+) in Nicotiana tabacum: ethanol (addition of 14% leads to 2fold increase of enzyme activity) [Negrel 1997]
Inhibitors (-) in Nicotiana tabacum: N-ethylmaleimide (at 1 mM, 92% inhibition) [Fleurence 1989]; p-chloromercuribenzoate (1 mM, strong) [Fleurence 1989]; (2-hydroxyphenyl)amino sulfinyl acetic acid 1,1-dimethyl ester (i.e. OH-PAS, rapid inhibition, feruloyl-CoA prevents partially) [Farmer 1999]; diethyldicarbonate (90% loss of activity after 5 min at 0.5 mM, preincubation with feruloyl-CoA protects) [Farmer 1999]; N-ethylmaleimide (50% inactiviation after 10 min at 2 mM) [Farmer 1999]; L-phenylalanine beta-naphthylamide [Negrel 2001]; L-tyrosine 7-amido-4-methylcoumarin [Negrel 2001]; L-tyrosine benzyl ester [Negrel 2001]; L-tyrosine beta-naphthylamide (competitive with respect to tyramine, reversible in the presence of high concentrations of tyramine) [Negrel 2001]; ammonium sulfate (20% activity at 0.5 M) [Negrel 1997]; D-tyrosine methyl ester [Negrel 1997]; DL-tyrosine methyl ester [Negrel 1997]; L-tyrosine benzyl ester (irreversible binding to tyramine binding site) [Negrel 1997]; L-tyrosine ethyl ester [Negrel 1997]; L-tyrosine methyl ester [Negrel 1997]; L-tyrosine-tert-butyl ester [Negrel 1997]; L-tyrosineamide [Negrel 1997]; L-tyrosinol [Negrel 1997]; N-Methyltyramine [Negrel 1997]; NaCl (20% activity at 0.5 M) [Negrel 1997]
Ki in Nicotiana tabacum: 0.00066 mM for L-tyrosine beta-naphthylamide [Negrel 2001]; 0.00072 mM for L-tyrosine 7-amido-4-methylcoumarin [Negrel 2001]; 0.003 mM for L-tyrosine benzyl ester [Negrel 2001, Negrel 1997]; 0.112 mM for L-phenylalanine beta-naphthylamide [Negrel 2001]; 0.018 mM for L-tyrosine-tert-butyl ester [Negrel 1997]; 0.02 mM for L-tyrosine ethyl ester [Negrel 1997]; 0.026 mM for L-tyrosine methyl ester [Negrel 1997]; 0.046 mM for L-tyrosinol [Negrel 1997]; 0.055 mM for DL-tyrosine methyl ester [Negrel 1997]; 0.58 mM for D-tyrosine methyl ester [Negrel 1997]; 2 mM for L-tyrosineamide [Negrel 1997]; 2.2 mM for N-Methyltyramine [Negrel 1997]
KM in Nicotiana tabacum: 0.0062 mM for feruloyl-CoA (+ tyramine) [Negrel 1984]; 0.0067 mM for p-Coumaroyl-CoA (+ tyramine) [Negrel 1984]; 0.01 mM for cinnamoyl-CoA (+ tyramine) [Negrel 1984]; 0.0125 mM for feruloyl-4'-phosphopantetheine [Negrel 1984]; 0.02 mM for tyramine (+ feruloyl-CoA) [Negrel 1984]; 0.05 mM for sinapoyl-CoA (+ tyramine) [Negrel 1984]; 0.0049 mM for feruloyl-CoA (+ tyramine) [Fleurence 1989]; 0.025 mM for tyramine (+ feruloyl-CoA, dopamine + feruloyl-CoA) [Fleurence 1989]; 0.045-0.07 mM for tyramine (+ p-coumaroyl-CoA, depending on the enzyme fraction used) [Fleurence 1989]; 0.0588-0.071 mM for tyramine (+ feruloyl-CoA, depending on the enzyme fraction used) [Fleurence 1989]; 0.0006 mM for feruloyl-CoA [Negrel 1997]; 0.001 mM for sinapoyl-CoA [Negrel 1997]; 0.002 mM for 4-coumaroyl-CoA [Negrel 1997]; 0.002 mM for isoferuloyl-CoA [Negrel 1997]; 0.0043 mM for tyramine [Negrel 1997]; 0.0047 mM for cinnamoyl-CoA [Negrel 1997]; 0.0113 mM for octopamine [Negrel 1997]; 0.17 mM for 4-hydroxyphenylpropylamine [Negrel 1997]; 0.202 mM for dopamine [Negrel 1997]; 1.57 mM for noradrenaline [Negrel 1997]; 1.585 mM for 3-methoxytyramine [Negrel 1997]; 4.276 mM for beta-phenylethylamine [Negrel 1997]
Specific activity in Nicotiana tabacum: 0.0156 µmol/min/mg [Fleurence 1989]; 4.2 µmol/min/mg [Negrel 1997]
Localisation in Nicotiana tabacum: soluble [Negrel 1984]
Source tissue in Nicotiana tabacum: leaf [Negrel 1984, Fleurence 1989, Hagel 2005]
Subunits in Nicotiana tabacum: dimer (2 * 26000) [Farmer 1999]; dimer (2 * 24000, SDS-PAGE) [Negrel 1997]
Molecular weight in Nicotiana tabacum: 45000 Da (gel filtration) [Negrel 1984]; 26000 Da (calculated from amino acid sequence) [Farmer 1999]; 55000 Da (gel filtration) [Farmer 1999]; 24000 Da (SDS-PAGE) [Negrel 1997]; 48000 Da (gel filtration) [Negrel 1997]
pH optimum in Nicotiana tabacum: 7.5 (feruloyl-CoA) [Negrel 1984]; 8 (sinapoyl-CoA) [Negrel 1984]; 8.5 (cinnamoyl-CoA) [Negrel 1984]; 9 (p-coumaroyl-CoA) [Negrel 1984]; 7.6-8 (optimum varies slightly between different fractions) [Fleurence 1989]
pH range in Nicotiana tabacum: 6.5-9 (formation of feruloyltyramine, half-maximal activity at pH 6.5 and pH 9.0) [Negrel 1984]
Temperature optimum in Nicotiana tabacum: 30 °C (assay at) [Negrel 1984, Fleurence 1989]
Stability in Nicotiana tabacum: no loss of activity during dialysis for 16 h at 4°C [Negrel 1984]; 10% glycerol in liquid N2 stabilizes [Fleurence 1989]; freezing does not alter the properties of the enzyme [Fleurence 1989]
Storage in Nicotiana tabacum: 4°C, 10% loss of activity within 7 days, concentrated enzyme [Negrel 1984]; 4°C, as ammonium sulfate paste, 10 mM mercaptoethanol, 24 h, 25% loss of activity [Fleurence 1989]; 4°C, as ammonium sulfate paste, 5 mM DTT, 10% loss of activity within 24 h [Fleurence 1989]
Oxidation stability in Nicotiana tabacum: O2-sensitive, mercaptoethanol stabilizes, crude extract [Negrel 1984]; O2-sensitive [Fleurence 1989]
Purification in Nicotiana tabacum: partial [Negrel 1984, Farmer 1999]; 46fold, separation of 3 fractions with different specificities [Fleurence 1989]; homogeneity [Negrel 1997]
Names used in Nicotiana tabacum: THT [Hagel 2005]

Protein in Capsicum annuum: hot pepper [Back 2001]; expression in Oryza sativa [Jang 2004]; THT (Q5D8C0) [Kang 2006, Kang 2009]; studied in [Park 2009]
Natural substrates and products in Capsicum annuum: feruloyl-CoA + tyramine -> CoA + feruloyltyramine [Back 2001]
Substrates and products in Capsicum annuum: 4-coumaroyl-CoA + tyramine -> CoA + N-(4-coumaroyl)tyramine [Back 2001, Kang 2006]; caffeoyl-CoA + tyramine -> CoA + N-caffeoyltyramine [Back 2001]; cinnamoyl-CoA + tyramine -> CoA + cinnamoyltyramine [Back 2001]; feruloyl-CoA + octopamine -> CoA + feruloyloctopamine [Back 2001]; sinapoyl-CoA + tyramine -> CoA + sinapoyltyramine [Back 2001]; 4-coumaroyl-CoA + tyramine -> CoA + N-(4-coumaroyl)tyramine (tyramine at 19% the rate of phenylethylamine) [Jang 2004]; caffeoyl-CoA + serotonin -> CoA + N-caffeoylserotonin (serotonin at 22% the rate of phenylethylamine) [Jang 2004]; caffeoyl-CoA + tryptamine -> CoA + N-caffeoyltryptamine (tryptamine at 17% the rate of phenylethylamine) [Jang 2004]; caffeoyl-CoA + tyramine -> CoA + N-caffeoyltyramine (caffeoyl-CoA at 89% the rate of 4-coumaroyl-CoA) [Jang 2004]; cinnamoyl-CoA + tyramine -> CoA + cinnamoyltyramine (cinnamoyl-CoA at 66% the rate of 4-coumaroyl-CoA) [Jang 2004]; feruloyl-CoA + dopamine -> CoA + feruloyldopamine (feruloyl-CoA at 20% the rate of 4-coumaroyl-CoA, dopamine at 27% the rate of phenylethylamine) [Jang 2004]; feruloyl-CoA + phenethylamine -> CoA + feruloylphenethylamine [Jang 2004]; caffeoyl-CoA + serotonin -> CoA + N-caffeoylserotonin [Kang 2006]; feruloyl-CoA + dopamine -> CoA + feruloyldopamine [Kang 2006]; feruloyl-CoA + tryptamine -> CoA + feruloyltryptamine [Kang 2006]; feruloyl-CoA + tyramine -> CoA + feruloyltyramine [Kang 2006]; wild-type enzyme shows no activity with serotonin, mutant enzyms F145Y and F145Y/Y147F show activity with serotonin [Kang 2006]
Inhibitors (-) in Capsicum annuum: tyramine (10-50 mM) [Jang 2004]
KM in Capsicum annuum: 0.0035 mM for feruloyl-CoA (pH 8.5, 30°C) [Jang 2004]; 0.0127 mM for caffeoyl-CoA (pH 8.5, 30°C) [Jang 2004]; 0.0233 mM for 4-coumaroyl-CoA (pH 8.5, 30°C) [Jang 2004]; 0.0319 mM for cinnamoyl-CoA (pH 8.5, 30°C) [Jang 2004]; 0.073 mM for serotonin (pH 8.5, 30°C) [Jang 2004]; 0.721 mM for dopamine (pH 8.5, 30°C) [Jang 2004]; 0.848 mM for tryptamine (pH 8.5, 30°C) [Jang 2004]; 1.165 mM for tyramine (pH 8.5, 30°C) [Jang 2004]; 1.389 mM for Phenylethylamine (pH 8.5, 30°C) [Jang 2004]; 0.02 mM for 4-coumaroyl-CoA (30°C, pH 8.5, recombinant enzyme) [Kang 2006]; 0.04 mM for tyramine (30°C, pH 8.5, recombinant enzyme) [Kang 2006]; 0.053 mM for feruloyl-CoA (30°C, pH 8.5, recombinant enzyme) [Kang 2006]; 0.17 mM for tyramine (30°C, pH 8.5, mutant enzyme F145Y) [Kang 2006]; 0.17 mM for tyramine (30°C, pH 8.5, mutant enzyme F145Y/Y147F) [Kang 2006]; 0.779 mM for dopamine (30°C, pH 8.5, recombinant enzyme) [Kang 2006]; 20.98 mM for serotonin (30°C, pH 8.5, mutant enzyme F145Y) [Kang 2006]; 24 mM for tryptamine (30°C, pH 8.5, recombinant enzyme) [Kang 2006]; 25.44 mM for serotonin (30°C, pH 8.5, mutant enzyme F145Y/Y147F) [Kang 2006]
Localisation in Capsicum annuum: extracellular [Kang 2009]
Source tissue in Capsicum annuum: flower [Back 2001]; fruit [Back 2001]; leaf [Back 2001]; root [Back 2001, Jang 2004]; stem [Back 2001]; THT mRNA is expressed constitutively in all pepper organs [Kang 2006]
Variants in Capsicum annuum: F145Y (KM-value for tyramine is 2.3fold lower than wild-type value, Vmax is 3fold lower than wild-type value. Wild-type enzyme shows no activity with serotonin, mutant enzyms shows activity with serotonin) [Kang 2006]; F145Y/Y147F (KM-value for tyramine is 2.3fold lower than wild-type value, Vmax is 4.2fold lower than wild-type value. Wild-type enzyme shows no activity with serotonin, mutant enzyms shows activity with serotonin) [Kang 2006]; a series of chimeric genes is constructed by reciprocal exchange of DNA segments between the serotonin N-hydroxycinnamoyltransferase and tyramine N-hydroxycinnamoyltransferase cDNAs. Functional characterization of the recombinant chimeric proteins revealed that the amino acid residues 129 to 165 of serotonin N-hydroxycinnamoyltransferase and the corresponding residues 125 to 160 in tyramine N-hydroxycinnamoyltransferase are critical structural determinants for amine substrate specificity [Kang 2006]; fusion construct of THT and tyrosine decarboxylase [Park 2009]
Subunits in Capsicum annuum: x * 28221, calculatred from nucleotide sequence [Kang 2006]
Molecular weight in Capsicum annuum: 28220 Da (calculated from amino acid sequence) [Back 2001]; 28221 Da (x * 28221, calculatred from nucleotide sequence) [Kang 2006]
Cloning in Capsicum annuum: expression in Escherichia coli [Kang 2006]; transformation of fusion product of THT and tyrosine decarboxylase in Agrobacterium tumefaciens [Park 2009]
Purification in Capsicum annuum: recombinant protein [Jang 2004]
Application in Capsicum annuum: nutrition (production of plant secondary metabolites) [Park 2009]
Names used in Capsicum annuum: THT [Kang 2006, Park 2009]; tyramine N-hydroxycinnamoyltransferase [Kang 2006, Kang 2009, Park 2009]

Protein in Lavandula angustifolia: AAT1 (Q0GA14) [Landmann 2011]
Natural substrates and products in Lavandula angustifolia: recombinant LaAAT1 exhibits a broad substrate tolerance accepting (hydroxy)cinnamoyl-CoAs as acyl donors and not only tyramine, tryptamine, phenylethylamine, and anthranilic acid but also shikimic acid and 4-hydroxyphenyllactic acid as acceptors, showing substrate promiscuity [Landmann 2011]
Substrates and products in Lavandula angustifolia: 4-coumaroyl-CoA + phenethylamine -> CoA + N-(4-coumaroyl)phenethylamine [Landmann 2011]; 4-coumaroyl-CoA + tryptamine -> CoA + N-(4-coumaroyl)tryptamine [Landmann 2011]; 4-coumaroyl-CoA + tyramine -> CoA + N-(4-coumaroyl)tyramine [Landmann 2011]; caffeoyl-CoA + tyramine -> CoA + N-caffeoyltyramine [Landmann 2011]; cinnamoyl-CoA + tyramine -> CoA + N-cinnamoyltyramine [Landmann 2011]; feruloyl-CoA + tyramine -> CoA + N-feruloyltyramine [Landmann 2011]; substrate specificity of recombinant AAT1, overview. No or poor activity with anthranilic acid [Landmann 2011]
KM in Lavandula angustifolia: 0.005 mM for tyramine (with caffeoyl-CoA, pH 7.5, 30°C, recombinant AAT1) [Landmann 2011]; 0.018 mM for tyramine (with cinnamoyl-CoA, pH 7.5, 30°C, recombinant AAT1) [Landmann 2011]; 0.036 mM for tyramine (with 4-coumaroyl-CoA, pH 7.5, 30°C, recombinant AAT1) [Landmann 2011]; 0.057 mM for 4-coumaroyl-CoA (with tyramine, pH 7.5, 30°C, recombinant AAT1) [Landmann 2011]; 0.112 mM for phenethylamine (with 4-coumaroyl-CoA, pH 7.5, 30°C, recombinant AAT1) [Landmann 2011]; 0.157 mM for 4-coumaroyl-CoA (with tryptamine, pH 7.5, 30°C, recombinant AAT1) [Landmann 2011]; 0.192 mM for feruloyl-CoA (with tyramine, pH 7.5, 30°C, recombinant AAT1) [Landmann 2011]; 0.243 mM for tyramine (with feruloyl-CoA, pH 7.5, 30°C, recombinant AAT1) [Landmann 2011]; 0.3 mM for 4-coumaroyl-CoA (with phenethylamine, pH 7.5, 30°C, recombinant AAT1) [Landmann 2011]; 0.326 mM for caffeoyl-CoA (with tyramine, pH 7.5, 30°C, recombinant AAT1) [Landmann 2011]; 0.49 mM for cinnamoyl-CoA (with tyramine, pH 7.5, 30°C, recombinant AAT1) [Landmann 2011]
Localisation in Lavandula angustifolia: cytosol [Landmann 2011]
Source tissue in Lavandula angustifolia: flower [Landmann 2011]
Subunits in Lavandula angustifolia: monomer (1 * 50600, about, LAAT1, sequence determination) [Landmann 2011]
Molecular weight in Lavandula angustifolia: 50600 Da (1 * 50600, about, LAAT1, sequence determination) [Landmann 2011]
pH optimum in Lavandula angustifolia: 7.5 (assay at) [Landmann 2011]
Temperature optimum in Lavandula angustifolia: 30 °C (assay at) [Landmann 2011]
Storage in Lavandula angustifolia: 4°C, purified recombinant GST-tagged AAT1, in 50 mM Tris-Cl, pH 8.0, and 10 mM reduced glutathione, 4 weeks, stable [Landmann 2011]
Cloning in Lavandula angustifolia: AAT1, DNA and amino acid sequence determination and analysis, sequence comparisons and phylogenetic tree of BAHD acyltransferases, expression of GST-tagged AAT1 in Escherichia coli strain Rosetta(DE3)pLysS [Landmann 2011]
Purification in Lavandula angustifolia: recombinant GST-tagged AAT1 from Escherichia coli by cell disruption through freeze-thaw cycles, and glutathione affinity chromatography [Landmann 2011]
Names used in Lavandula angustifolia: AAT1 [Landmann 2011]; AT1 [Landmann 2011]

Protein in Papaver somniferum: opium poppy [Yu 1999]
Natural substrates and products in Papaver somniferum: feruloyl-CoA + tyramine -> CoA + feruloyltyramine [Yu 1999]
Substrates and products in Papaver somniferum: 4-coumaroyl-CoA + tyramine -> CoA + N-(4-coumaroyl)tyramine [Yu 1999]; cinnamoyl-CoA + tyramine -> CoA + cinnamoyltyramine [Yu 1999]; feruloyl-CoA + dopamine -> CoA + feruloyldopamine [Yu 1999]; sinapoyl-CoA + tyramine -> CoA + sinapoyltyramine [Yu 1999]
Inhibitors (-) in Papaver somniferum: CuSO4 (almost complete inactivation at 1 mM) [Yu 1999]; FeSO4 (almost complete inactivation at 1 mM) [Yu 1999]; ZnCl2 (almost complete inactivation at 1 mM) [Yu 1999]
KM in Papaver somniferum: 0.002 mM for cinnamoyl-CoA [Yu 1999]; 0.017 mM for 4-coumaroyl-CoA [Yu 1999]; 0.021 mM for sinapoyl-CoA [Yu 1999]; 0.062 mM for feruloyl-CoA [Yu 1999]; 0.076 mM for tyramine [Yu 1999]; 0.078 mM for dopamine [Yu 1999]
Specific activity in Papaver somniferum: 7.76 µmol/min/mg [Yu 1999]
Source tissue in Papaver somniferum: anther [Yu 1999]; root (xylem) [Yu 1999]; seed [Yu 1999]; xylem [Yu 1999]
Subunits in Papaver somniferum: dimer (2 * 25000, SDS-PAGE) [Yu 1999]
Molecular weight in Papaver somniferum: 25000 Da (2 * 25000, SDS-PAGE) [Yu 1999]; 50000 Da (gel filtration) [Yu 1999]
pH optimum in Papaver somniferum: 7.5-8 [Yu 1999]
pH range in Papaver somniferum: 6.5-9.5 (half-maximal activity at pH 6.5 and pH 9.5) [Yu 1999]
Storage in Papaver somniferum: -20°C, no loss of activity for 2 months in the presence of 2-mercaptoethanol [Yu 1999]; -80°C, no loss of activity for 4 months in the presence of 2-mercaptoethanol [Yu 1999]; 4°C, no loss of activity for 14 days in the presence of 2-mercaptoethanol [Yu 1999]
Purification in Papaver somniferum: 988fold [Yu 1999]

Protein in Solanum tuberosum: potato [Negrel 2001, Schmidt 1999]; StTHT (Q8H9D9) (L. cv. Desiree) [Niehl 2006]
Natural substrates and products in Solanum tuberosum: feruloyl-CoA + tyramine -> CoA + feruloyltyramine [Schmidt 1999]; tyraminehydroxycinnamoyl transferase is directly implicated in the formation of hydroxycinnamic acid amides [Niehl 2006]
Substrates and products in Solanum tuberosum: 4-coumaroyl-CoA + tyramine -> CoA + N-(4-coumaroyl)tyramine [Negrel 2001, Schmidt 1999]; 4-coumaroyl-CoA + octopamine -> CoA + N-(4-coumaroyl)octopamine [Schmidt 1999]; caffeoyl-CoA + tyramine -> CoA + N-caffeoyltyramine [Schmidt 1999]; cinnamoyl-CoA + tyramine -> CoA + cinnamoyltyramine [Schmidt 1999]; feruloyl-CoA + 3'-methoxyoctopamine -> CoA + feruloyl-3'-methoxyoctopamine [Schmidt 1999]; feruloyl-CoA + noradrenaline -> CoA + feruloylnoradrenaline [Schmidt 1999]; feruloyl-CoA + octopamine -> CoA + feruloyloctopamine [Schmidt 1999]; sinapoyl-CoA + tyramine -> CoA + sinapoyltyramine [Schmidt 1999]
Inhibitors (-) in Solanum tuberosum: L-phenylalanine beta-naphthylamide [Negrel 2001]; L-tyrosine 7-amido-4-methylcoumarin [Negrel 2001]; L-tyrosine benzyl ester [Negrel 2001]; L-tyrosine beta-naphthylamide (competitive with respect to tyramine, reversible in the presence of high concentrations of tyramine) [Negrel 2001]
Ki in Solanum tuberosum: 0.0003 mM for L-tyrosine beta-naphthylamide [Negrel 2001]; 0.00042 mM for L-tyrosine 7-amido-4-methylcoumarin [Negrel 2001]; 0.0034 mM for L-tyrosine benzyl ester [Negrel 2001]; 0.091 mM for L-phenylalanine beta-naphthylamide [Negrel 2001]
KM in Solanum tuberosum: 0.04 mM for tyramine (with feruloyl-CoA) [Schmidt 1999]; 0.1 mM for feruloyl-CoA [Schmidt 1999]
Source tissue in Solanum tuberosum: leaf (expression of tyramine-hydroxycinnamoyl transferase is highly induced upon Potato virus X infection in systemic leaves) [Niehl 2006]
Molecular weight in Solanum tuberosum: 28400 Da (calculated from amino acid sequence) [Schmidt 1999]; 30000 Da (SDS-PAGE) [Schmidt 1999]
Names used in Solanum tuberosum: tyramine-hydroxycinnamoyl transferase [Niehl 2006]; tyraminehydroxycinnamoyl transferase [Niehl 2006]

Protein in Zea mays: maize, cv. Snwodent 108 [Ishihara 2000]
Natural substrates and products in Zea mays: feruloyl-CoA + tyramine -> CoA + feruloyltyramine [Ishihara 2000]
Substrates and products in Zea mays: 4-coumaroyl-CoA + tyramine -> CoA + N-(4-coumaroyl)tyramine [Ishihara 2000]; caffeoyl-CoA + tyramine -> CoA + N-caffeoyltyramine [Ishihara 2000]; feruloyl-CoA + dopamine -> CoA + feruloyldopamine [Ishihara 2000]; feruloyl-CoA + phenethylamine -> CoA + feruloylphenethylamine [Ishihara 2000]; feruloyl-CoA + tryptamine -> CoA + feruloyltryptamine [Ishihara 2000]; sinapoyl-CoA + tyramine -> CoA + sinapoyltyramine [Ishihara 2000]
Inhibitors (-) in Zea mays: tryptamine (0.1 mM inhibits activity with tyramine) [Ishihara 2000]; tyramine (0.1 mM inhibits activity with tryptamine) [Ishihara 2000]
KM in Zea mays: 0.0037 mM for 4-coumaroyl-CoA (with tyramine as acceptor) [Ishihara 2000]; 0.0048 mM for feruloyl-CoA (with tyramine as acceptor) [Ishihara 2000]; 0.0083 mM for sinapoyl-CoA (with tyramine as acceptor) [Ishihara 2000]; 0.059 mM for tryptamine (with feruloyl-CoA as acceptor) [Ishihara 2000]; 0.082 mM for caffeoyl-CoA (with tyramine as acceptor) [Ishihara 2000]; 0.13 mM for tyramine (with feruloyl-CoA as acceptor) [Ishihara 2000]; 0.34 mM for dopamine (with feruloyl-CoA as acceptor) [Ishihara 2000]; 0.57 mM for phenethylamine (with feruloyl-CoA as acceptor) [Ishihara 2000]
Specific activity in Zea mays: 0.132 µmol/min/mg [Ishihara 2000]
Source tissue in Zea mays: leaf (increase of enzyme activity after wounding of leaves) [Ishihara 2000]
Molecular weight in Zea mays: 40000 Da (gel filtration) [Ishihara 2000]
Purification in Zea mays: partial [Ishihara 2000]

Protein in Solanum lycopersicum: THT1-3 (Q8RXB8) [Campos 2014]
Function in Solanum lycopersicum: physiological function (transgenic tomato plants overexpressing tomato hydroxycinnamoyl-CoA:tyramine N-hydroxycinnamoyl transferase THT display enhanced THT gene expression in leaves as compared with wild-type plants. Leaves, flowers and fruits of THT-overexpressing plants show a higher constitutive accumulation of the amide coumaroyltyramine. Feruloyltyramine also accumulates in these tissues. Accumulation of coumaroyltyramine, feruloyltyramine, ctopamine, and noradrenaline hydroxycinnamic acid amides in response to Pseudomonas syringae pv. tomato infection is higher in transgenic plants. Transgenic plants show an enhanced resistance to the bacterial infection. The hydroxycinnamic acid amides accumulation is accompanied by an increase in salicylic acid levels and pathogenesis-related gene induction) [Campos 2014]
Names used in Solanum lycopersicum: THT1-3 [Campos 2014]

References:
[Negrel 1984] Negrel, J.; Martin, C. The biosynthesis of feruloyltyramine in Nicotiana tabacum (1984), Phytochemistry, 23, 2797-2801.
[Fleurence 1989] Fleurence, J.; Negrel, J. Partial purification of tyramine feruloyl transferase from TMV inoculated tobacco leaves (1989), Phytochemistry, 28, 733-736.
[Back 2001] Back, K.; Jang, S.M.; Lee, B.C.; Schmidt, A.; Strack, D.; Kim, K.M. Cloning and characterization of a hydroxycinnamoyl-CoA: tyramine N-(hydroxycinnamoyl)transferase induced in response to UV-C and wounding from Capsicum annuum (2001), Plant Cell Physiol., 42, 475-481.
[Farmer 1999] Farmer, M.J.; Czermic, P.; Michael, A.; Negrel, J. Identification and characterization of cDNA clones encoding hydroxycinnamoyl-CoA:tyramine N-hydroxycinnamoyltransferase from tobacco (1999), Eur. J. Biochem., 263, 686-694.
[Ishihara 2000] Ishihara, A.; Kawata, N.; Matsukawa, T.; Iwamura, H. Induction of N-hydroxycinnamoyltyramine synthesis and tyramine N-hydroxycinnamoyltransferase (THT) activity by wounding in maize leaves (2000), Biosci. Biotechnol. Biochem., 64, 1025-1031.
[Negrel 2001] Negrel, J.; Javelle, F. L-Tyrosine beta-naphthylamide is a potent competitive inhibitor of tyramine N-(hydroxycinnamoyl)transferase in vitro (2001), Phytochemistry, 56, 523-527.
[Negrel 1997] Negrel, J.; Javelle, F. Purification, characterization and partial amino acid sequencing of hydroxycinnamoyl-CoA:tyramine N-(hydroxycinnamoyl)transferase from tobacco cell-suspension cultures (1997), Eur. J. Biochem., 247, 1127-1135.
[Schmidt 1999] Schmidt, A.; Grimm, R.; Schmidt, J.; Scheel, D.; Strack, D.; Rosahl, S. Cloning and expression of a potato cDNA encoding hydroxycinnamoyl-CoA:tyramine N-(hydroxycinnamoyl)transferase (1999), J. Biol. Chem., 274, 4273-4280.
[Yu 1999] Yu, M.; Facchini, P.J. Purification, characterization, and immunolocalization of hydroxycinnamoyl-CoA: tyramine N-(hydroxycinnamoyl)transferase from opium poppy (1999), Planta, 209, 33-44.
[Jang 2004] Jang, S.M.; Ishihara, A.; Back, K. Production of coumaroylserotonin and feruloylserotonin in transgenic rice expressing pepper hydroxycinnamoyl-coenzyme a:Serotonin N-(hydroxycinnamoyl)transferase (2004), Plant Physiol., 135, 346-356.
[Hagel 2005] Hagel, J.M.; Facchini, P.J. Elevated tyrosine decarboxylase and tyramine hydroxycinnamoyltransferase levels increase wound-induced tyramine-derived hydroxycinnamic acid amide accumulation in transgenic tobacco leaves (2005), Planta, 221, 904-914.
[Niehl 2006] Niehl, A.; Lacomme, C.; Erban, A.; Kopka, J.; Kraemer, U.; Fisahn, J. Systemic Potato virus X infection induces defence gene expression and accumulation of ?-phenylethylamine-alkaloids in potato. (2006), Funct. Plant Biol., 33, 593-604.
[Kang 2006] Kang, S.; Kang, K.; Chung, G.C.; Choi, D.; Ishihara, A.; Lee, D.; Back, K. Functional analysis of the amine substrate specificity domain of pepper tyramine and serotonin N-hydroxycinnamoyltransferases (2006), Plant Physiol., 140, 704-715.
[Kang 2009] Kang, K.; Park, M.; Park, S.; Kim, Y.S.; Lee, S.; Lee, S.G.; Back, K. Production of plant-specific tyramine derivatives by dual expression of tyramine N-hydroxycinnamoyltransferase and 4-coumarate:coenzyme A ligase in Escherichia coli (2009), Biotechnol. Lett., 31, 1469-1475.
[Park 2009] Park, S.; Kang, K.; Kim, Y.S.; Back, K. Endosperm-specific expression of tyramine N-hydroxycinnamoyltransferase and tyrosine decarboxylase from a single self-processing polypeptide produces high levels of tyramine derivatives in rice seeds (2009), Biotechnol. Lett., 31, 911-915.
[Landmann 2011] Landmann, C.; Huecherig, S.; Fink, B.; Hoffmann, T.; Dittlein, D.; Coiner, H.A.; Schwab, W. Substrate promiscuity of a rosmarinic acid synthase from lavender (Lavandula angustifolia L.) (2011), Planta, 234, 305-320.
[Campos 2014] Campos, L.; Lison, P.; Lopez-Gresa, M.P.; Rodrigo, I.; Zacares, L.; Conejero, V.; Belles, J.M. Transgenic tomato plants overexpressing tyramine N-hydroxycinnamoyltransferase exhibit elevated hydroxycinnamic acid amide levels and enhanced resistance to Pseudomonas syringae (2014), Mol. Plant Microbe Interact., 27, 1159-1169.